Regulated entity: CYTH2
Type: protein
Organism: Homo sapiens
Identifier: Q99418
Protein name: Cytohesin-2

Curated causal relations that act on it:
PRKCA (Protein kinase C alpha type) down-regulates the activity of CYTH2 by phosphorylation at Ser392 (AARKKRIsVKKKQEQ).
  Evidence (PMID 10531036; Homo sapiens): ARNO is phosphorylated in vivo by PKC on a single serine residue, S392, located within the carboxy-terminal polybasic domain. Mutation of S392 to alanine does not prevent ARNO-mediated actin rearrangements, suggesting that phosphorylation does not lead to ARNO activation [6]. Here, we report that phosphorylation negatively regulates ARNO exchange activity through a 'PH domain electrostatic switch'.

PRKCB (Protein kinase C beta type) down-regulates the activity of CYTH2 by phosphorylation at Ser392 (AARKKRIsVKKKQEQ).
  Evidence (PMID 10531036; Homo sapiens, HeLa cell): ARNO is phosphorylated in vivo by PKC on a single serine residue, S392, located within the carboxy-terminal polybasic domain. Mutation of S392 to alanine does not prevent ARNO-mediated actin rearrangements, suggesting that phosphorylation does not lead to ARNO activation [6]. Here, we report that phosphorylation negatively regulates ARNO exchange activity through a 'PH domain electrostatic switch'.

PRKCG (Protein kinase C gamma type) down-regulates the activity of CYTH2 by phosphorylation at Ser392 (AARKKRIsVKKKQEQ).
  Evidence (PMID 10531036; Homo sapiens, HeLa cell): ARNO is phosphorylated in vivo by PKC on a single serine residue, S392, located within the carboxy-terminal polybasic domain. Mutation of S392 to alanine does not prevent ARNO-mediated actin rearrangements, suggesting that phosphorylation does not lead to ARNO activation [6]. Here, we report that phosphorylation negatively regulates ARNO exchange activity through a 'PH domain electrostatic switch'.